Phosphatidylinositol-4-phosphate 3-kinase family
Class: enzyme

Members:
- phosphatidylinositol-4-phosphate 3-kinase catalytic subunit type 2 alpha: PIK3C2A (phosphatidylinositol-4-phosphate 3-kinase catalytic subunit type 2 alpha)
- phosphatidylinositol-4-phosphate 3-kinase catalytic subunit type 2 beta: PIK3C2B (phosphatidylinositol-4-phosphate 3-kinase catalytic subunit type 2 beta)
- phosphatidylinositol-4-phosphate 3-kinase catalytic subunit type 2 gamma: PIK3C2G (phosphatidylinositol-4-phosphate 3-kinase catalytic subunit type 2 gamma)